Regulated operon: ydjM
Organism: Bacillus subtilis 168
Source: DBTBS 4.1

Genes
Genes Synonyms Direction Genome position Function COG ID
ydjM yzvA + 679390..679761

 

Operon evidence: Genome analysis
Reference: Genbank AB007638

Promoters

Binding factor Regulation Location Absolute position Binding seq.(cis-element) Experimental evidence
YycF Positive -65:-42 679300..679322 CTTTGTAACATTACTGTAAGGAT Bisicchia P, et al. (2007): AR RG GS HM
SigA Promoter -50:+10 679315..679374 GTAAGGATATTGAAATAAAAAATAGCTGGTTGATCGTGTATAATCTTCCTAGATGTTAAC Bisicchia P, et al. (2007): PE

Terminator

Terminator sequence Absolute position Position from stop codon Free energy [kcal/mol] Downstream of
GGAAAGCAAGAAGTCACATTCTTGCTTTTTCTATTGGTGG
     >>>>>>>      <<<<<<<
679783..679802
22..41
-10.2
ydjM
